Phospholipid metabolism in Streptococcus pyogenes serotype M12 (strain MGAS9429)

Class: Lipid metabolism

Member: Phosphate acyltransferase, gene plsX (MGAS9429_Spy0020), UniProt Q1JP41, EC 2.3.1.274
  a fatty acyl-[ACP] + phosphate = an acyl phosphate + holo-[ACP] [RHEA:42292]
  Location: Cytoplasm
  Function: Catalyzes the reversible formation of acyl-phosphate (acyl-PO(4)) from acyl-[acyl-carrier-protein] (acyl-ACP). This enzyme utilizes acyl-ACP as fatty acyl donor, but not acyl-CoA.
  Evidence for the pathway: by sequence model
Member: Glycerol-3-phosphate acyltransferase, gene plsY (MGAS9429_Spy0766), UniProt Q1JM58, EC 2.3.1.275
  an acyl phosphate + sn-glycerol 3-phosphate = a 1-acyl-sn-glycero-3-phosphate + phosphate [RHEA:34075]
  Location: Cell membrane; Multi-pass membrane protein
  Function: Catalyzes the transfer of an acyl group from acyl-phosphate (acyl-PO(4)) to glycerol-3-phosphate (G3P) to form lysophosphatidic acid (LPA). This enzyme utilizes acyl-phosphate as fatty acyl donor, but not acyl-CoA or acyl-ACP.
  Evidence for the pathway: by sequence model
